AKAP5: innate immunity interactions
Curated in InnateDB. Organism: Homo sapiens.

- ADRB2 interacts with AKAP5 (physical association). coimmunoprecipitation, epithelial cell, embryonic kidney cell line, PMID 10753752
- AKAP5 physically interacts with IQGAP1 (physical interaction). pull down, PMID 12938160; coimmunoprecipitation, PMID 12938160